MNXR154482: 1-Tetradecanoyl-sn-glycerol-3-phosphate O-acyltransferase (C16:1(9Z)) (CoA Substrate)

Reaction: 1-tetradecanoyl-2-9-hexadecenoyl-sn-glycerol-3-phosphate (MNXM1093515) + CoA (MNXM727276) = (9Z)-hexadecenoyl-CoA (MNXM1364251) + 1-tetradecanoyl-sn-glycerol 3-phosphate (MNXM1371573)
Not balanced or not checked.
Compounds:
- 1-tetradecanoyl-2-9-hexadecenoyl-sn-glycerol-3-phosphate (MNXM1093515; biggM:pa1401619Z)
- CoA (MNXM727276; chebi:57287), C21H32N7O16P3S, charge -4, SMILES CC(C)(COP(=O)([O-])OP(=O)([O-])OC[C@H]1O[C@@H](N2C=NC3=C2N=CN=C3N)[C@H](O)[C@@H]1OP(=O)([O-])[O-])[C@@H](O)C(=O)NCCC(=O)NCCS
- (9Z)-hexadecenoyl-CoA (MNXM1364251; chebi:61540), C37H60N7O17P3S, charge -4, SMILES CCCCCC/C=C\CCCCCCCC(=O)SCCNC(=O)CCNC(=O)[C@H](O)C(C)(C)COP(=O)([O-])OP(=O)([O-])OC[C@H]1O[C@@H](N2C=NC3=C2N=CN=C3N)[C@H](O)[C@@H]1OP(=O)([O-])[O-]
- 1-tetradecanoyl-sn-glycerol 3-phosphate (MNXM1371573; chebi:72683), C17H33O7P, charge -2, SMILES CCCCCCCCCCCCCC(=O)OC[C@@H](O)COP(=O)([O-])[O-]

The same reaction in each source database:
- BiGG AGPATCOA_MYRS_HDE_c (1-Tetradecanoyl-sn-glycerol-3-phosphate O-acyltransferase (C16:1(9Z)) (CoA Substrate)): Coenzyme A + 1-tetradecanoyl-2-9-hexadecenoyl-sn-glycerol-3-phosphate = 1-tetradecanoyl-sn-glycerol 3-phosphate + Hexadecenoyl-CoA (n-C16:1CoA)
